Cxcl11: innate immunity interactions
Curated in InnateDB. Organism: Mus musculus.

Irf2 interacts with Cxcl11 (physical association; Cxcl11 dna). chromatin immunoprecipitation assays, macrophage, PMID 19299558
Tbp interacts with Cxcl11 (physical association; Cxcl11 dna). chromatin immunoprecipitation assays, macrophage, bone marrow, PMID 19629181
Whsc1l1 interacts with Cxcl11 (transcriptional regulation; Cxcl11 dna). chromatin immunoprecipitation array, CD4-positive helper T cell, PMID 19710469